Organism: Homo sapiens
Type: transporter
EC: 7.6.2.2, 7.6.2.1
Location: Membrane; Multi-pass membrane protein
General function: Involved in ATP binding
Specific function: Energy-dependent efflux pump responsible for decreased drug accumulation in multidrug-resistant cells
Domains: ABC_tran (PF00005), ABC_membrane (PF00664)

Associated metabolites:
Fluvoxamine (PMID 12438524, 12649369); Fluconazole (PMID 11751127, 11961113, 12235267); Erythromycin (PMID 8632764, 11602674, 11961113, 12699389, 9822896, 10213372, 14744620, 12235267, 19319690, 15286055); Caffeine (PMID 10213372, 12954186); Reserpine (PMID 11297522, 8632764, 11716514, 11961113, 12134945, 12636153, 14985103, 12235267, 11602674); Azithromycin (PMID 11743742, 14744620); N-Desmethylcitalopram (PMID 12649369); N-Desmethyleletriptan (PMID 12814962); Nelfinavir (PMID 10894301, 10820137, 12699389, 9435299); Indinavir (PMID 10894301, 10820137, 11602674, 11181899, 9435299, 10604964); Lovastatin (PMID 11474784, 11716514, 10213372); Reboxetine (PMID 12649369); 3',4'-Dihydrodiol (PMID 17045309, 18824002); Diethylstilbestrol (PMID 7914405); Amsacrine (PMID 14985103); Lidocaine (PMID 11743742, 14985103); Morphine (PMID 12699389, 12948019); Mitomycin (PMID 14985103); Gefitinib (PMID 19567673); Dihydroergotamine (PMID 11961113, 12235267); Methadone (PMID 11408360, 19887017); 5-Hydroxyomeprazole (PMID 11770010); Terfenadine (PMID 11716514, 12699389, 8094615, 10213372); Diltiazem (PMID 11602674, 12128170, 8099333); Protriptyline (PMID 11082465); Megestrol (PMID 8194172); Chlorzoxazone (PMID 10213372); Mefloquine (PMID 11031728); Vinorelbine (PMID 11602674); Grepafloxacin (PMID 10992002, 11370709, 15032316); Meprobamate (PMID 12438524); Timolol (PMID 8953513); Tacrine (PMID 12438524); Progesterone (PMID 12387747, 11716514, 11784143, 1360010, 14985103, 11181899, 11785684, 8621716, 15290871); Sorafenib (PMID 19773380, 20103600); Nisoldipine (PMID 12128170); Spironolactone (PMID 11743742); Streptozocin (PMID 12065443); Trimethoprim (PMID 12387747, 11602674); Gemcitabine (PMID 12799644); Betamethasone (PMID 14661924); Hydroxylansoprazole (PMID 11770010, 19238367); Prazosin (PMID 11602674, 14985103, 19806783, 20423956, 9380680); Quinine (PMID 11716514, 11042226, 14985103, 8621716); Tetrahydrocannabinol (PMID 19887017); Chlorpromazine (PMID 11602674, 12031686); Buspirone (PMID 12438524); Cimetidine (PMID 12387747, 11303953, 12699389, 11042226, 9262363, 11785684); Haloperidol (PMID 12438524, 14985103, 12031686); Ritonavir (PMID 11745741, 10820137, 12604693, 12699389, 11181899, 11259625, 12948019, 11785684); Triflupromazine (PMID 11082465); Cisplatin (PMID 12608535); Albendazole (PMID 11901088); Caspofungin (PMID 15716364); Erlotinib (PMID 18723475); 4-Hydroxycyclophosphamide (PMID 11743742); Ciprofloxacin (PMID 11743742, 15032316); Toremifene (PMID 7914405); Vincristine (PMID 12490309, 11602674, 12134945, 9862789, 14985103, 12608535, 10617675, 15231674, 19123050, 19427995, 19493273); Lamotrigine (PMID 18824002); Methotrexate (PMID 8598312); Carbamazepine (PMID 11297522, 11318771, 12438524, 17045309, 12954186); Vinblastine (PMID 12490309, 11405287, 11716514, 12134945, 12636153, 12699389, 1359120, 8862725, 8960059, 9655875, 9751076, 10087141, 10746169, 14985103, 15616150, 11181899, 11785684, 12604693, 12724138, 12948019, 14698039, 14706813, 8100632, 8621716, 10411602, 10617675, 14991868, 19806783, 19631272, 19530439, 19123050, 11961114, 12081145, 12107852, 12134946, 12235267); Enalapril (PMID 11895100); Nizatidine (PMID 19319690); 4'-Hydroxydiclofenac (PMID 11743742); Doxazosin (PMID 11895100, 19806783); Chloroquine (PMID 11602674); N-desmethylimatinib (PMID 19710702, 20423956, 12975485, 15315971, 19785662, 18669873, 15805252, 15918555, 15970668, 16157201, 16890580); Nicardipine (PMID 11145223, 11303953, 11716514, 12128170, 12699389, 11082465, 11602674); Fluphenazine (PMID 11716514); Testosterone (PMID 11231118, 11602674); Prednisone (PMID 14985103, 14661924); Astemizole (PMID 12699389, 10706423); Mebendazole (PMID 11602674); Trazodone (PMID 11452702); O-Desmethylverapamil (D-702) (PMID 10894301, 12387747, 10820137, 10997946, 11031728, 11405287, 11716514, 11784143, 12134945, 12604704, 12636153, 12699389, 11042226, 11082465, 11454724, 12649369, 7945455, 8094615, 8960059, 9205004, 9732409, 10075817, 10087141, 10571255, 10583025, 15240100, 15504753, 15176077, 12569305, 14985103, 15359574, 17045309, 9395229, 19739078, 19944135, 20071452, 19631272, 19530439, 19541926, 19493273, 19319690, 10773005, 11602674, 11785684, 12948019, 12954186, 14698039, 8621716, 15180340, 19125880); 2-Hydroxychlorpropamide (PMID 11082465); N-Desmethyltamoxifen (PMID 10825468, 11716514, 10213372, 15386482, 14985103, 10617675); E-3179 (PMID 11895100, 8621716, 10725273); Midazolam (PMID 8632764, 11231118, 12699389, 9822896, 10213372, 11602674, 12438524); Flurazepam (PMID 12438524); Daunorubicin (PMID 9624121, 11405287, 11602674, 12134945, 10746169, 15067695, 11785684, 10617675, 19806783, 20335952, 10026252, 10050713, 10342576, 10346910, 10354400); Ergotamine (PMID 11961113, 12235267); Amprenavir (PMID 10894301, 11602674); Naltrexone (PMID 12438524); Paroxetine (PMID 12649369); Norethindrone (PMID 15290871); Trimipramine (PMID 14985103); Cortisol (PMID 12699389, 10213372, 14661924, 1360010, 8713080); Mannitol (PMID 12954186); Epinastine (PMID 15100174); Etoposide (PMID 11405287, 11602674, 12134945, 12699389, 14985103, 11901101, 12948019); Roxithromycin (PMID 16595573, 17164692); Estradiol (PMID 7914405, 15290871); Perindopril (PMID 11895100); O-Deethylated candesartan (PMID 11895100); Alfentanil (PMID 11964599); Biperiden (PMID 12438524); Fentanyl (PMID 11964599); Trifluoperazine (PMID 11716514); Mifepristone (PMID 11297522, 7982498); Clofazimine (PMID 11716514); Prednisolone (PMID 12948019, 14661924); Tacrolimus (PMID 8632764, 7681059, 10463589, 11371998, 15180340, 18827354); Flupenthixol (PMID 8094615, 10350482, 10724034, 11911848, 1968358, 1988108); Sirolimus (PMID 8632764, 12235265, 1381629, 14985103); Clomifene (PMID 7914405); Quinidine (PMID 10820137, 11405287, 11716514, 12134945, 12636153, 12699389, 12649369, 1359120, 9262363, 9435299, 14985103, 19631272, 19541926, 19319690, 11504828, 11785684, 12948010, 12948019, 12954186, 9927403); Amantadine (PMID 12438524); Maprotiline (PMID 12438524, 14985103); Salicylic acid (PMID 12954186); Aspirin (PMID 12954186); Methylprednisolone (PMID 11913542, 12948019, 14661924); Telmisartan (PMID 20222053); Desloratadine (PMID 11454724); Dactinomycin (PMID 11602674, 14985103, 1356264); Ezetimibe (PMID 21368751); Dipyridamole (PMID 11602674, 11716514); 17a-Ethynylestradiol (PMID 15290871); Doxorubicin (PMID 9210482, 11405287, 10746169, 19631272, 12608535, 12948019, 14499271, 1356264, 9914792, 15211078, 19739078, 20179710, 19255759, 19123050); Glyburide (PMID 10087141); Felodipine (PMID 11716514); Topotecan (PMID 15180340, 20460504, 19567673); Probenecid (PMID 11405287, 15504753, 15060738); Selegiline (PMID 12438524); Rifampin (PMID 11297522, 8632764, 10411543, 7763306, 15180340, 16003296, 16221754, 16480505, 16580901, 16620787); Nitrendipine (PMID 11602674, 12128170); Promethazine (PMID 11082465); Atazanavir (PMID 15764714, 16044020, 17510066, 19053892, 19918100, 17328866); Pimozide (PMID 12699389, 11082465); Quinacrine (PMID 8862725); Miconazole (PMID 11961113, 12699389, 12235267); Nifedipine (PMID 11297522, 11231118, 11743742, 12128170, 10213372, 14985103, 11602674); 8-Hydroxycarvedilol (PMID 11716514, 11895100, 10571255, 10783826, 12078998, 12708479, 14732961); Sulfinpyrazone (PMID 15504753); Doxepin (PMID 12438524); Nefazodone (PMID 11452702); Desipramine (PMID 12438524, 14985103); Terazosin (PMID 19806783); Itraconazole (PMID 11716514, 11751127, 12699389, 10746169, 11808341, 12621384, 15969931, 16041596, 16084853); Arsenic trioxide (PMID 12647012, 12679007, 14642128, 15694464, 15698479); Propafenone (PMID 10513988, 15900513, 16843673, 9336306, 9747179); Naloxone (PMID 12438524); Domperidone (PMID 12954186, 8647944); Acebutolol (PMID 12948019, 8953513); Estramustine (PMID 7908991, 12548594, 7736407, 7908988); Captopril (PMID 11895100); Bromocriptine (PMID 11961113, 12235267, 12438524, 8920966); Levetiracetam (PMID 17045309, 18824002); Nadolol (PMID 8953513); Mitoxantrone (PMID 8937457, 11602674, 14706813, 19493273); Flumazenil (PMID 12438524); Sparfloxacin (PMID 11370709, 9756763); Clarithromycin (PMID 11602674, 11716514, 15258108, 18486039, 15175422); Paclitaxel (PMID 11602674, 11716514, 14985103, 11504826, 12608535, 12948019, 14499271, 9531522, 10617675, 15180340, 15231674, 15211078, 19903471, 19123050, 19427995, 19493273); Saquinavir (PMID 10894301, 10820137, 12699389, 9732409, 11259625, 12948019, 10583025, 15180340); Dexamethasone (PMID 11297522, 12387747, 8845310, 11602674, 12699389, 11785684, 14661924, 7560060); Chlorprothixene (PMID 12438524); Clomipramine (PMID 12438524); Bepridil (PMID 11082465); Docetaxel (PMID 7945455, 10665657); Ergonovine (PMID 11961113, 12235267); Dasatinib (PMID 20423956, 19785662, 18669873); Lapatinib (PMID 18829547); Sitagliptin (PMID 20590741); Posaconazole (PMID 18190324); Sunitinib (PMID 19773380, 18971320); Vecuronium (PMID 9655875); Cilazapril (PMID 11895100); Troleandomycin (PMID 11716514, 11961113, 12235267); Colchicine (PMID 11602674, 12699389, 14985103, 12948019, 1356264, 10075817, 15231674, 19427995); Digitoxin (PMID 11284449); Neostigmine (PMID 11602674); Ketazolam (PMID 11181899, 11785684); Nitrazepam (PMID 12438524); Lopinavir (PMID 12700464); Genistein (PMID 8960067, 8980395, 14985103); Cholic acid (PMID 11438506); Glycerol (PMID 15351776); Taurocholic acid (PMID 7912687, 10617675); Cholesterol (PMID 11027568); Estriol (PMID 15290871); Nilotinib (PMID 19427995, 19785662, 20810928); Voacamine (PMID 16273216, 14612920); Temsirolimus; Dabigatran etexilate (PMID 21327511); Cabazitaxel

Pathways:
Acetaminophen Metabolism Pathway (SMP00640); Clopidogrel Action Pathway (SMP00260); Clopidogrel Metabolism Pathway (SMP00610); Docetaxel Action Pathway (SMP00435); Doxorubicin Metabolism Pathway (SMP00650); Erlotinib Action Pathway (SMP00472); Etoposide Action Pathway (SMP00442); Etoposide Metabolism Pathway (SMP00601); Irinotecan Action Pathway (SMP00433); Irinotecan Metabolism Pathway (SMP00600); Lamivudine Metabolism Pathway (SMP00649); Mycophenolic Acid Metabolism Pathway (SMP00652); Paclitaxel Action Pathway (SMP00434); Venlafaxine Metabolism Pathway (SMP00636); Vinblastine Action Pathway (SMP00436); Vincristine Action Pathway (SMP00437); Vindesine Action Pathway (SMP00438); Vinorelbine Action Pathway (SMP00439)

Gene Ontology:
Component: integral to membrane; intrinsic to membrane; cell part; membrane part
Function: atpase activity, coupled to transmembrane movement of substances; hydrolase activity, acting on acid anhydrides; hydrolase activity, acting on acid anhydrides, in phosphorus-containing anhydrides; pyrophosphatase activity; p-p-bond-hydrolysis-driven transmembrane transporter activity; primary active transmembrane transporter activity; active transmembrane transporter activity; atpase activity; nucleoside-triphosphatase activity; transmembrane transporter activity; transporter activity; binding; nucleotide binding; catalytic activity; hydrolase activity; nucleoside binding; purine nucleoside binding; adenyl nucleotide binding; adenyl ribonucleotide binding; atp binding
Process: transmembrane transport; transport; establishment of localization

References:
PMID 14702039, PMID 16959974, PMID 12853948, PMID 11829140, PMID 2876781, PMID 1967175, PMID 9038218, PMID 1972623, PMID 2568832, PMID 11258197, PMID 15488952, PMID 2897240, PMID 9473242, PMID 10790226, PMID 10716719, PMID 11240981, PMID 15618700, PMID 15618713, PMID 14610718

Protein: Multidrug resistance protein 1 (gene ABCB1, UniProt P08183, HMDBP02101, locus 7q21.12); also called ATP-binding cassette sub-family B member 1, CD243 antigen, P-glycoprotein 1